# PASK
Type: protein
Organism: Homo sapiens
Identifier: Q96RG2
Protein name: PAS domain-containing serine/threonine-protein kinase

Targets:
- PASK up-regulates the activity of PASK by phosphorylation at Thr1161, Thr1165. PMID 11459942
- PASK up-regulates the activity of WDR5 by phosphorylation at Ser49. PMID 27661449
- PASK down-regulates the activity of GSK3B by phosphorylation. PMID 23853095
- PASK down-regulates the activity of GYS1 by phosphorylation. PMID 16275910
- PASK acts, with unknown effect, on EEF1A1 by phosphorylation. PMID 17595531